CAR structure and its evolution
Nanoparticles-enhanced CAR-T cell therapy: current advances and future directions. Zhan Wang, et al. Biomark Res. 2026;14(NA). PMC13059401, F1

CAR structure and its evolution. The CAR consists of three domains: an extracellular domain, a transmembrane domain, and an intracellular domain. First-generation CARs contain only one intracellular signaling component, CD3ζ. Second-generation CARs, built upon the first-generation design, incorporate one additional costimulatory molecule in the cytoplasmic domain. Third-generation CARs, evolving from the first-generation framework, integrate two costimulatory molecules into their cytoplasmic domain. Fourth-generation CARs, derived from second-generation constructs, introduce an inducible domain to drive targeted cytokine secretion. Fifth-generation CARs, based on the second-generation architecture, incorporate the IL-2Rβ domain to activate the JAK-STAT signaling pathways. IL-2Rβ: interleukin-2β-chain receptor; JAK: Janus kinase; STAT: signal transducer and activator of transcription

Text mining of the figure suggests these Homo sapiens genes: TH, CD33, SCFV, CD28
